Organism: Homo sapiens
Source: miRTarBase
Content: experimentally tested microRNA to target interactions; genes are those of the organism named

Weak evidence from HITS-CLIP, PMID 19536157 (3):
MYLIP, SGCD, ASTN2

Weak evidence from HITS-CLIP, PMID 21572407 (1):
- PPP1R16B (protein phosphatase 1 regulatory subunit 16B)

Weak evidence from HITS-CLIP, PMID 22927820 (1):
C20orf144

Weak evidence from HITS-CLIP, PMID 23313552 (1):
NFIC

Weak evidence from HITS-CLIP, PMID 23706177 (2):
CPM, N4BP2L2

Weak evidence from HITS-CLIP, PMID 23824327 (12):
CAPZA2 CCDC69 CD40LG EEA1 MAPK10 MUC15 RNF19B SIM1 SLC26A2 SLC35F5 TM9SF3 VHL

Weak evidence from PAR-CLIP, PMID 20371350 (5):
- FLVCR1 (FLVCR choline and heme transporter 1)
- ZNF529 (zinc finger protein 529)
- CLIP4 (CAP-Gly domain containing linker protein family member 4)
- YTHDF3 (YTH N6-methyladenosine RNA binding protein F3)
- HMGB1 (high mobility group box 1)

Weak evidence from PAR-CLIP, PMID 21572407 (4):
E2F8 FICD RAB23 RB1

Weak evidence from PAR-CLIP, PMID 22012620 (4):
CDC50A, CILK1, PHF7, TIGD2

Weak evidence from PAR-CLIP, PMID 22100165 (2):
- PLXDC2 (plexin domain containing 2)
- KCNN3 (potassium calcium-activated channel subfamily N member 3)

Weak evidence from PAR-CLIP, PMID 23446348 (13):
- SYNPO2L (synaptopodin 2 like)
- TRAF3IP2 (TRAF3 interacting protein 2)
- BCAT1 (branched chain amino acid transaminase 1)
- KLHL27 (kelch like family member 27)
- CRCP (CGRP receptor component)
- EIF1AX (eukaryotic translation initiation factor 1A X-linked)
- LAMP2 (lysosome associated membrane protein 2)
- DNAJB6 (DnaJ heat shock protein family (Hsp40) member B6)
- CNKSR3 (CNKSR family member 3)
- RTF1 (RTF1 homolog, Paf1/RNA polymerase II complex component)
- SHROOM4 (shroom family member 4)
- ZNF678 (zinc finger protein 678)
- PPP2CA (protein phosphatase 2 catalytic subunit alpha)

Weak evidence from PAR-CLIP, PMID 23592263 (10):
VMA21, SESN3, ARL5B, SLC16A6, CD81, GLUD1, SETD5, RPS24, DENND5B, FYRD1

Weak evidence from PAR-CLIP, PMID 24398324 (2):
- DCTN5 (dynactin subunit 5)
- GNG5 (G protein subunit gamma 5)

Weak evidence from PAR-CLIP, PMID 26701625 (5):
GLIS2, DDR2, DCUN1D5, ARL2, CLU

Weak evidence from PAR-CLIP, PMID 27292025 (1):
- POLH (DNA polymerase eta)

microRNA: hsa-miR-3152-3p
